Text mining of the figure suggests these Homo sapiens genes: TNF, ACE, MMP14

Caption: Figure.
Paper: Karacoline, identified by network pharmacology, reduces degradation of the extracellular matrix in intervertebral disc degeneration via the NF-κB signaling pathway. Xiaoli Zhou, et al. J Pharm Anal. 2020 Feb;10(1):13-22. PMC7037626, GA1
Pathway figure: Karacoline, identified by network pharmacology, reduces degradation of the extracellular matrix in intervertebral disc degeneration via the NFKB signaling pathway
